methylglyoxal degradation V

Source: MetaCyc pathway diagram

Identifier: PWY-5458

Processes:
1. methylglyoxal + NADPH + H+ => NADP+ + (S)-lactaldehyde
   catalysed by: methylglyoxal reductase (NADPH-dependent) (needs or is activated by L-dithiothreitol, 2-mercaptoethanol, glutathione) (inhibited by Cu2+, Co2+, p-chloromercuribenzoate, Zn2+, Ni2+)
2. H2O + NAD+ + (S)-lactaldehyde => NADH + 2 H+ + (S)-lactate
   catalysed by: AldA (needs or is activated by a sulfhydryl group) (inhibited by (S)-lactaldehyde, iodoacetate, NADH, Cu2+); NAD(P)+ L-lactaldehyde dehydrogenase; YulA; lactaldehyde dehydrogenase (inhibited by iodoacetamide, N-ethylmaleimide); Caur_2283; L-lactaldehyde dehydrogenase; NAD+-dependent L-lactaldehyde dehydrogenase
3. 2 an oxidized c-type cytochrome + (S)-lactate => 2 H+ + pyruvate + 2 a reduced c-type cytochrome
   catalysed by: L-lactate dehydrogenase (inhibited by O2, oxalate, D-glycerate, (S)-malate, keto-phenylpyruvate)
